1-18:1(9Z)-2-18:1(9Z)-phosphatidylglycerophosphate (cpd29080) in ModelSEED biochemistry

formula C38H69O13P2, charge -3, mass 795.903

Synonyms: phosphatidylglycerophosphate (dioctadec-9-enoyl(Z))

Formed in:
- H2O [inside] + ATP [inside] + 1-18:1(9Z)-2-18:1(9Z)-phosphatidylglycerophosphate [inside] => ADP [inside] + Phosphate [inside] + H+ [inside] + 1-18:1(9Z)-2-18:1(9Z)-phosphatidylglycerophosphate [outside] (rxn27584, EC 3.6.3.1)
- Glycerol-3-phosphate + CDP-1,2-dioctadecenoylglycerol <=> CMP + H+ + 1-18:1(9Z)-2-18:1(9Z)-phosphatidylglycerophosphate (rxn28975, EC 2.7.8.5)